Acetaminophen (part 13 of 20)
Mus musculus, Comparative Toxicogenomics Database, MeSH D000082

- PANX1 gene mutant form inhibits the reaction [Acetaminophen results in decreased expression of PYGL mRNA] (PMID 29246445)
- PANX1 gene mutant form inhibits the reaction [Acetaminophen results in decreased expression of RAB30 mRNA] (PMID 29246445)
- PANX1 gene mutant form inhibits the reaction [Acetaminophen results in decreased expression of RARRES1 mRNA] (PMID 29246445)
- PANX1 gene mutant form inhibits the reaction [Acetaminophen results in decreased expression of RDH16 mRNA] (PMID 29246445)
- PANX1 gene mutant form inhibits the reaction [Acetaminophen results in decreased expression of RNF125 mRNA] (PMID 29246445)
- PANX1 gene mutant form inhibits the reaction [Acetaminophen results in decreased expression of SARDH mRNA] (PMID 29246445)
- PANX1 gene mutant form inhibits the reaction [Acetaminophen results in decreased expression of SCARNA6 mRNA] (PMID 29246445)
- PANX1 gene mutant form inhibits the reaction [Acetaminophen results in decreased expression of SERPINA6 mRNA] (PMID 29246445)
- PANX1 gene mutant form inhibits the reaction [Acetaminophen results in decreased expression of SLC10A1 mRNA] (PMID 29246445)
- PANX1 gene mutant form inhibits the reaction [Acetaminophen results in decreased expression of SLC25A47 mRNA] (PMID 29246445)
- PANX1 gene mutant form inhibits the reaction [Acetaminophen results in decreased expression of SLC27A2 mRNA] (PMID 29246445)
- PANX1 gene mutant form inhibits the reaction [Acetaminophen results in decreased expression of SLC27A5 mRNA] (PMID 29246445)
- PANX1 gene mutant form inhibits the reaction [Acetaminophen results in decreased expression of SLC47A1 mRNA] (PMID 29246445)
- PANX1 gene mutant form inhibits the reaction [Acetaminophen results in decreased expression of SLCO1A1 mRNA] (PMID 29246445)
- PANX1 gene mutant form inhibits the reaction [Acetaminophen results in decreased expression of SLCO1A4 mRNA] (PMID 29246445)
- PANX1 gene mutant form inhibits the reaction [Acetaminophen results in decreased expression of SUGCT mRNA] (PMID 29246445)
- PANX1 gene mutant form inhibits the reaction [Acetaminophen results in decreased expression of SULT2A8 mRNA] (PMID 29246445)
- PANX1 gene mutant form inhibits the reaction [Acetaminophen results in decreased expression of TTC39C mRNA] (PMID 29246445)
- PANX1 gene mutant form inhibits the reaction [Acetaminophen results in decreased expression of UGT2A3 mRNA] (PMID 29246445)
- PANX1 gene mutant form inhibits the reaction [Acetaminophen results in decreased expression of UGT2B1 mRNA] (PMID 29246445)
- PANX1 gene mutant form inhibits the reaction [Acetaminophen results in decreased expression of UGT2B34 mRNA] (PMID 29246445)
- PANX1 gene mutant form inhibits the reaction [Acetaminophen results in decreased expression of UGT3A1 mRNA] (PMID 29246445)
- PANX1 gene mutant form inhibits the reaction [Acetaminophen results in decreased expression of UGT3A2 mRNA] (PMID 29246445)
- PANX1 gene mutant form inhibits the reaction [Acetaminophen results in decreased expression of VNN1 mRNA] (PMID 29246445)
- PANX1 gene mutant form inhibits the reaction [Acetaminophen results in increased expression of PAPSS1 mRNA] (PMID 29246445)
- PANX1 gene mutant form inhibits the reaction [Acetaminophen results in increased expression of PCSK9 mRNA] (PMID 29246445)
- PANX1 gene mutant form inhibits the reaction [Acetaminophen results in increased expression of PDIA6 mRNA] (PMID 29246445)
- PANX1 gene mutant form inhibits the reaction [Acetaminophen results in increased expression of PGD mRNA] (PMID 29246445)
- PANX1 gene mutant form inhibits the reaction [Acetaminophen results in increased expression of PKLR mRNA] (PMID 29246445)
- PANX1 gene mutant form inhibits the reaction [Acetaminophen results in increased expression of PMVK mRNA] (PMID 29246445)
- PANX1 gene mutant form inhibits the reaction [Acetaminophen results in increased expression of PPIB mRNA] (PMID 29246445)
- PANX1 gene mutant form inhibits the reaction [Acetaminophen results in increased expression of PRELID2 mRNA] (PMID 29246445)
- PANX1 gene mutant form inhibits the reaction [Acetaminophen results in increased expression of PRG4 mRNA] (PMID 29246445)
- PANX1 gene mutant form inhibits the reaction [Acetaminophen results in increased expression of RAB4A mRNA] (PMID 29246445)
- PANX1 gene mutant form inhibits the reaction [Acetaminophen results in increased expression of RDH11 mRNA] (PMID 29246445)
- PANX1 gene mutant form inhibits the reaction [Acetaminophen results in increased expression of RPN1 mRNA] (PMID 29246445)
- PANX1 gene mutant form inhibits the reaction [Acetaminophen results in increased expression of RRAS mRNA] (PMID 29246445)
- PANX1 gene mutant form inhibits the reaction [Acetaminophen results in increased expression of S100A11 mRNA] (PMID 29246445)
- PANX1 gene mutant form inhibits the reaction [Acetaminophen results in increased expression of S100A6 mRNA] (PMID 29246445)
- PANX1 gene mutant form inhibits the reaction [Acetaminophen results in increased expression of SDF2L1 mRNA] (PMID 29246445)
- PANX1 gene mutant form inhibits the reaction [Acetaminophen results in increased expression of SEPTIN11 mRNA] (PMID 29246445)
- PANX1 gene mutant form inhibits the reaction [Acetaminophen results in increased expression of SERPINA7 mRNA] (PMID 29246445)
- PANX1 gene mutant form inhibits the reaction [Acetaminophen results in increased expression of SERPINE1 mRNA] (PMID 29246445)
- PANX1 gene mutant form inhibits the reaction [Acetaminophen results in increased expression of SLC10A2 mRNA] (PMID 29246445)
- PANX1 gene mutant form inhibits the reaction [Acetaminophen results in increased expression of SLC25A24 mRNA] (PMID 29246445)
- PANX1 gene mutant form inhibits the reaction [Acetaminophen results in increased expression of SLC35B1 mRNA] (PMID 29246445)
- PANX1 gene mutant form inhibits the reaction [Acetaminophen results in increased expression of SLC41A2 mRNA] (PMID 29246445)
- PANX1 gene mutant form inhibits the reaction [Acetaminophen results in increased expression of SPCS2 mRNA] (PMID 29246445)
- PANX1 gene mutant form inhibits the reaction [Acetaminophen results in increased expression of SPCS2-PS mRNA] (PMID 29246445)
- PANX1 gene mutant form inhibits the reaction [Acetaminophen results in increased expression of SPCS3 mRNA] (PMID 29246445)
- PANX1 gene mutant form inhibits the reaction [Acetaminophen results in increased expression of SPRR1A mRNA] (PMID 29246445)
- PANX1 gene mutant form inhibits the reaction [Acetaminophen results in increased expression of SQLE mRNA] (PMID 29246445)
- PANX1 gene mutant form inhibits the reaction [Acetaminophen results in increased expression of SRD5A2 mRNA] (PMID 29246445)
- PANX1 gene mutant form inhibits the reaction [Acetaminophen results in increased expression of SSR1 mRNA] (PMID 29246445)
- PANX1 gene mutant form inhibits the reaction [Acetaminophen results in increased expression of SSR2 mRNA] (PMID 29246445)
- PANX1 gene mutant form inhibits the reaction [Acetaminophen results in increased expression of STARD4 mRNA] (PMID 29246445)
- PANX1 gene mutant form inhibits the reaction [Acetaminophen results in increased expression of STT3A mRNA] (PMID 29246445)
- PANX1 gene mutant form inhibits the reaction [Acetaminophen results in increased expression of SULT1E1 mRNA] (PMID 29246445)
- PANX1 gene mutant form inhibits the reaction [Acetaminophen results in increased expression of SYTL5 mRNA] (PMID 29246445)
- PANX1 gene mutant form inhibits the reaction [Acetaminophen results in increased expression of TAGLN mRNA] (PMID 29246445)
- PANX1 gene mutant form inhibits the reaction [Acetaminophen results in increased expression of TM6SF2 mRNA] (PMID 29246445)
- PANX1 gene mutant form inhibits the reaction [Acetaminophen results in increased expression of TMED3 mRNA] (PMID 29246445)
- PANX1 gene mutant form inhibits the reaction [Acetaminophen results in increased expression of TMEM176A mRNA] (PMID 29246445)
- PANX1 gene mutant form inhibits the reaction [Acetaminophen results in increased expression of TMEM258 mRNA] (PMID 29246445)
- PANX1 gene mutant form inhibits the reaction [Acetaminophen results in increased expression of TMEM43 mRNA] (PMID 29246445)
- PANX1 gene mutant form inhibits the reaction [Acetaminophen results in increased expression of TNC mRNA] (PMID 29246445)
- PANX1 gene mutant form inhibits the reaction [Acetaminophen results in increased expression of TNFRSF22 mRNA] (PMID 29246445)
- PANX1 gene mutant form inhibits the reaction [Acetaminophen results in increased expression of TNFRSF23 mRNA] (PMID 29246445)
- PANX1 gene mutant form inhibits the reaction [Acetaminophen results in increased expression of TRAM1 mRNA] (PMID 29246445)
- PANX1 gene mutant form inhibits the reaction [Acetaminophen results in increased expression of TTLL12 mRNA] (PMID 29246445)
- PANX1 gene mutant form inhibits the reaction [Acetaminophen results in increased expression of TUBA4A mRNA] (PMID 29246445)
- PANX1 gene mutant form inhibits the reaction [Acetaminophen results in increased expression of TUBB4B-PS1 mRNA] (PMID 29246445)
- PANX1 gene mutant form inhibits the reaction [Acetaminophen results in increased expression of TUBB5 mRNA] (PMID 29246445)
- PANX1 gene mutant form inhibits the reaction [Acetaminophen results in increased expression of TXNDC5 mRNA] (PMID 29246445)
- PANX1 gene mutant form inhibits the reaction [Acetaminophen results in increased expression of VIM mRNA] (PMID 29246445)
- PANX1 gene mutant form inhibits the reaction [Acetaminophen results in increased expression of WDR1 mRNA] (PMID 29246445)
- PANX1 gene mutant form promotes the reaction [Acetaminophen results in decreased expression of PAQR9 mRNA] (PMID 29246445)
- PANX1 gene mutant form promotes the reaction [Acetaminophen results in decreased expression of PDPR mRNA] (PMID 29246445)
- PANX1 gene mutant form promotes the reaction [Acetaminophen results in decreased expression of PPM1K mRNA] (PMID 29246445)
- PANX1 gene mutant form promotes the reaction [Acetaminophen results in decreased expression of SLC10A5 mRNA] (PMID 29246445)
- PANX1 gene mutant form promotes the reaction [Acetaminophen results in decreased expression of TMEM254 mRNA] (PMID 29246445)
- PANX1 gene mutant form promotes the reaction [Acetaminophen results in increased expression of PVR mRNA] (PMID 29246445)
- PANX1 gene mutant form promotes the reaction [Acetaminophen results in increased expression of S100A8 mRNA] (PMID 29246445)
- PANX1 gene mutant form promotes the reaction [Acetaminophen results in increased expression of S100A9 mRNA] (PMID 29246445)
- PANX1 gene mutant form promotes the reaction [Acetaminophen results in increased expression of SRXN1 mRNA] (PMID 29246445)
- PANX1 gene mutant form promotes the reaction [Acetaminophen results in increased expression of TK2 mRNA] (PMID 29246445)
- PANX1 gene mutant form promotes the reaction [Acetaminophen results in increased expression of TNFRSF12A mRNA] (PMID 29246445)
- PANX1 protein modified form affects the reaction [Acetaminophen affects the expression of and affects the secretion of TNF protein] (PMID 27826632)
- PANX1 protein modified form affects the reaction [Acetaminophen affects the expression of PCNA protein] (PMID 27826632)
- 3-aminobenzamide inhibits the reaction [PARP1 protein results in increased susceptibility to Acetaminophen] (PMID 15601672)
- 5-aminoisoquinolinone inhibits the reaction [PARP1 protein results in increased susceptibility to Acetaminophen] (PMID 15601672)
- Acetaminophen results in increased expression of and affects the localization of PARP1 mRNA (PMID 29540258)
- PARP1 protein results in increased susceptibility to Acetaminophen (PMID 15601672)
- [Clofibrate co-treated with Acetaminophen] affects the expression of PCK1 mRNA (PMID 17585979)
- PPARA affects the reaction [[Clofibrate co-treated with Acetaminophen] affects the expression of PCK1 mRNA] (PMID 17585979)
- Acetaminophen affects the reaction [PRKN gene mutant form affects the expression of PCNA protein] (PMID 25752611)
- Acetaminophen affects the reaction [PRKN mutant form results in decreased expression of PCNA protein] (PMID 25752611)
- [Acetaminophen co-treated with Semaxinib] results in decreased expression of PCNA protein (PMID 16565415)
- celastrol promotes the reaction [[coomassie Brilliant Blue co-treated with Acetaminophen] results in increased expression of PCNA protein] (PMID 28435131)
- [cobra venom factor co-treated with Acetaminophen] results in increased expression of PCNA mRNA (PMID 22319198)
- [coomassie Brilliant Blue co-treated with Acetaminophen] results in increased expression of PCNA protein (PMID 28435131)
- Resveratrol inhibits the reaction [Acetaminophen results in decreased expression of PCNA protein] (PMID 25956474)
- SB 225002 inhibits the reaction [Acetaminophen results in increased expression of PCNA protein] (PMID 34724096)
- schizandrol B promotes the reaction [Acetaminophen results in increased expression of PCNA protein] (PMID 25319358)
- SERPINE1 protein affects the reaction [Acetaminophen results in increased expression of PCNA protein] (PMID 18469330)
- SRT1720 promotes the reaction [Acetaminophen results in increased expression of PCNA protein] (PMID 28827156)
- [Clofibrate co-treated with Acetaminophen] affects the expression of PCSK4 mRNA (PMID 17585979)
- PPARA affects the reaction [[Clofibrate co-treated with Acetaminophen] affects the expression of PCSK4 mRNA] (PMID 17585979)
- [Clofibrate co-treated with Acetaminophen] affects the expression of PCSK5 mRNA (PMID 17585979)
- PPARA affects the reaction [[Clofibrate co-treated with Acetaminophen] affects the expression of PCSK5 mRNA] (PMID 17585979)
- [Clofibrate co-treated with Acetaminophen] affects the expression of PDCD1 mRNA (PMID 17585979)
- PPARA affects the reaction [[Clofibrate co-treated with Acetaminophen] affects the expression of PDCD1 mRNA] (PMID 17585979)
- [Clofibrate co-treated with Acetaminophen] affects the expression of PDIA5 mRNA (PMID 17585979)
- PPARA affects the reaction [[Clofibrate co-treated with Acetaminophen] affects the expression of PDIA5 mRNA] (PMID 17585979)
- [Clofibrate co-treated with Acetaminophen] affects the expression of PDIA6 mRNA (PMID 17585979)
- PPARA affects the reaction [[Clofibrate co-treated with Acetaminophen] affects the expression of PDIA6 mRNA] (PMID 17585979)
- [Clofibrate co-treated with Acetaminophen] affects the expression of PDK3 mRNA (PMID 17585979)
- PPARA affects the reaction [[Clofibrate co-treated with Acetaminophen] affects the expression of PDK3 mRNA] (PMID 17585979)
- PDK4 protein affects the susceptibility to Acetaminophen (PMID 31809757)
- [PDK4 protein affects the susceptibility to Acetaminophen] which affects the expression of UCP2 protein (PMID 31809757)
- [Clofibrate co-treated with Acetaminophen] affects the expression of PDXK mRNA (PMID 17585979)
- PPARA affects the reaction [[Clofibrate co-treated with Acetaminophen] affects the expression of PDXK mRNA] (PMID 17585979)
- [Clofibrate co-treated with Acetaminophen] affects the expression of PEBP1 mRNA (PMID 17585979)
- PPARA affects the reaction [[Clofibrate co-treated with Acetaminophen] affects the expression of PEBP1 mRNA] (PMID 17585979)
- Semaxinib inhibits the reaction [Acetaminophen results in increased expression of PECAM1 protein] (PMID 16565415)
- [Clofibrate co-treated with Acetaminophen] affects the expression of PEMT mRNA (PMID 17585979)
- PPARA affects the reaction [[Clofibrate co-treated with Acetaminophen] affects the expression of PEMT mRNA] (PMID 17585979)
- [Clofibrate co-treated with Acetaminophen] affects the expression of PEX11A mRNA (PMID 17585979)
- PPARA affects the reaction [[Clofibrate co-treated with Acetaminophen] affects the expression of PEX11A mRNA] (PMID 17585979)
- [Clofibrate co-treated with Acetaminophen] affects the expression of PEX11B mRNA (PMID 17585979)
- PPARA affects the reaction [[Clofibrate co-treated with Acetaminophen] affects the expression of PEX11B mRNA] (PMID 17585979)
- [Clofibrate co-treated with Acetaminophen] affects the expression of PEX19 mRNA (PMID 17585979)
- PPARA affects the reaction [[Clofibrate co-treated with Acetaminophen] affects the expression of PEX19 mRNA] (PMID 17585979)
- [Clofibrate co-treated with Acetaminophen] affects the expression of PGM2 mRNA (PMID 17585979)
- PPARA affects the reaction [[Clofibrate co-treated with Acetaminophen] affects the expression of PGM2 mRNA] (PMID 17585979)
- [Clofibrate co-treated with Acetaminophen] affects the expression of PHB1 mRNA (PMID 17585979)
- PPARA affects the reaction [[Clofibrate co-treated with Acetaminophen] affects the expression of PHB1 mRNA] (PMID 17585979)
- [Clofibrate co-treated with Acetaminophen] affects the expression of PHF23 mRNA (PMID 17585979)
- PPARA affects the reaction [[Clofibrate co-treated with Acetaminophen] affects the expression of PHF23 mRNA] (PMID 17585979)
- Chloroquine inhibits the reaction [Acetaminophen results in increased expression of PINK1 protein] (PMID 33271250)
- Chloroquine inhibits the reaction [coenzyme Q10 promotes the reaction [Acetaminophen results in increased expression of PINK1 protein]] (PMID 33271250)
- coenzyme Q10 promotes the reaction [Acetaminophen results in increased expression of PINK1 protein] (PMID 33271250)
- [Clofibrate co-treated with Acetaminophen] affects the expression of PIPOX mRNA (PMID 17585979)
- PPARA affects the reaction [[Clofibrate co-treated with Acetaminophen] affects the expression of PIPOX mRNA] (PMID 17585979)
- [Clofibrate co-treated with Acetaminophen] affects the expression of PISD-PS3 mRNA (PMID 17585979)
- PPARA affects the reaction [[Clofibrate co-treated with Acetaminophen] affects the expression of PISD-PS3 mRNA] (PMID 17585979)
- [Clofibrate co-treated with Acetaminophen] affects the expression of PLA2G5 mRNA (PMID 17585979)
- PPARA affects the reaction [[Clofibrate co-treated with Acetaminophen] affects the expression of PLA2G5 mRNA] (PMID 17585979)
- [Clofibrate co-treated with Acetaminophen] affects the expression of PLAC8 mRNA (PMID 17585979)
- PPARA affects the reaction [[Clofibrate co-treated with Acetaminophen] affects the expression of PLAC8 mRNA] (PMID 17585979)
- PLAT protein results in increased susceptibility to Acetaminophen (PMID 22507835)
- [Clofibrate co-treated with Acetaminophen] affects the expression of PLEKHA1 mRNA (PMID 17585979)
- PPARA affects the reaction [[Clofibrate co-treated with Acetaminophen] affects the expression of PLEKHA1 mRNA] (PMID 17585979)
- [Clofibrate co-treated with Acetaminophen] affects the expression of PLG mRNA (PMID 17585979)
- PLG gene mutant form results in decreased susceptibility to Acetaminophen (PMID 22507835)
- PPARA affects the reaction [[Clofibrate co-treated with Acetaminophen] affects the expression of PLG mRNA] (PMID 17585979)
- [Clofibrate co-treated with Acetaminophen] affects the expression of PLIN4 mRNA (PMID 17585979)
- PPARA affects the reaction [[Clofibrate co-treated with Acetaminophen] affects the expression of PLIN4 mRNA] (PMID 17585979)
- [Clofibrate co-treated with Acetaminophen] affects the expression of PLK2 mRNA (PMID 17585979)
- PPARA affects the reaction [[Clofibrate co-treated with Acetaminophen] affects the expression of PLK2 mRNA] (PMID 17585979)
- [Clofibrate co-treated with Acetaminophen] affects the expression of PLK3 mRNA (PMID 17585979)
- PPARA affects the reaction [[Clofibrate co-treated with Acetaminophen] affects the expression of PLK3 mRNA] (PMID 17585979)
- [Clofibrate co-treated with Acetaminophen] affects the expression of PLOD3 mRNA (PMID 17585979)
- PPARA affects the reaction [[Clofibrate co-treated with Acetaminophen] affects the expression of PLOD3 mRNA] (PMID 17585979)
- [Clofibrate co-treated with Acetaminophen] affects the expression of PLS3 mRNA (PMID 17585979)
- PPARA affects the reaction [[Clofibrate co-treated with Acetaminophen] affects the expression of PLS3 mRNA] (PMID 17585979)
- [Clofibrate co-treated with Acetaminophen] affects the expression of PLTP mRNA (PMID 17585979)
- PPARA affects the reaction [[Clofibrate co-treated with Acetaminophen] affects the expression of PLTP mRNA] (PMID 17585979)
- [Clofibrate co-treated with Acetaminophen] affects the expression of PNLIPRP1 mRNA (PMID 17585979)
- PPARA affects the reaction [[Clofibrate co-treated with Acetaminophen] affects the expression of PNLIPRP1 mRNA] (PMID 17585979)
- [Clofibrate co-treated with Acetaminophen] affects the expression of PNP mRNA (PMID 17585979)
- dioscin inhibits the reaction [Acetaminophen results in decreased expression of PNP protein] (PMID 22939915)
- PPARA affects the reaction [[Clofibrate co-treated with Acetaminophen] affects the expression of PNP mRNA] (PMID 17585979)
- [Clofibrate co-treated with Acetaminophen] affects the expression of PNPLA2 mRNA (PMID 17585979)
- PPARA affects the reaction [[Clofibrate co-treated with Acetaminophen] affects the expression of PNPLA2 mRNA] (PMID 17585979)
- [Clofibrate co-treated with Acetaminophen] affects the expression of PNRC2 mRNA (PMID 17585979)
- PPARA affects the reaction [[Clofibrate co-treated with Acetaminophen] affects the expression of PNRC2 mRNA] (PMID 17585979)
- [Clofibrate co-treated with Acetaminophen] affects the expression of POLR2G mRNA (PMID 17585979)
- PPARA affects the reaction [[Clofibrate co-treated with Acetaminophen] affects the expression of POLR2G mRNA] (PMID 17585979)
- O(2)-vinyl-1-(pyrrolidin-1-yl)diazen-1-ium-1,2-diolate inhibits the reaction [Acetaminophen results in increased expression of POLR2K mRNA] (PMID 12540782)
- [Clofibrate co-treated with Acetaminophen] affects the expression of POLR3K mRNA (PMID 17585979)
- PPARA affects the reaction [[Clofibrate co-treated with Acetaminophen] affects the expression of POLR3K mRNA] (PMID 17585979)
- POR protein affects the metabolism of Acetaminophen (PMID 15328377)
- POR protein results in increased metabolism of Acetaminophen (PMID 12566435)
- POR protein results in increased susceptibility to Acetaminophen (PMID 15550675, 21376747)
- POU1F1 gene mutant form results in increased susceptibility to Acetaminophen (PMID 16713617)
- [Clofibrate co-treated with Acetaminophen] affects the expression of POU2F1 mRNA (PMID 17585979)
- PPARA affects the reaction [[Clofibrate co-treated with Acetaminophen] affects the expression of POU2F1 mRNA] (PMID 17585979)
- [Clofibrate co-treated with Acetaminophen] affects the expression of PPARA mRNA (PMID 17585979)
- PPARA affects the reaction [[Clofibrate co-treated with Acetaminophen] affects the expression of PPARA mRNA] (PMID 17585979)
- PPARA affects the reaction [[Clofibrate co-treated with Acetaminophen] affects the expression of PPP1R15A mRNA] (PMID 17585979)
- PPARA affects the reaction [[Clofibrate co-treated with Acetaminophen] affects the expression of PPP1R2 mRNA] (PMID 17585979)
- PPARA affects the reaction [[Clofibrate co-treated with Acetaminophen] affects the expression of PPP2R2A mRNA] (PMID 17585979)
- PPARA affects the reaction [[Clofibrate co-treated with Acetaminophen] affects the expression of PPY mRNA] (PMID 17585979)
- PPARA affects the reaction [[Clofibrate co-treated with Acetaminophen] affects the expression of PRCC mRNA] (PMID 17585979)
- PPARA affects the reaction [[Clofibrate co-treated with Acetaminophen] affects the expression of PRG2 mRNA] (PMID 17585979)
- PPARA affects the reaction [[Clofibrate co-treated with Acetaminophen] affects the expression of PRIM2 mRNA] (PMID 17585979)
- PPARA affects the reaction [[Clofibrate co-treated with Acetaminophen] affects the expression of PRKAB1 mRNA] (PMID 17585979)
- PPARA affects the reaction [[Clofibrate co-treated with Acetaminophen] affects the expression of PRKCSH mRNA] (PMID 17585979)
- PPARA affects the reaction [[Clofibrate co-treated with Acetaminophen] affects the expression of PRKDC mRNA] (PMID 17585979)
- PPARA affects the reaction [[Clofibrate co-treated with Acetaminophen] affects the expression of PRODH2 mRNA] (PMID 17585979)
- PPARA affects the reaction [[Clofibrate co-treated with Acetaminophen] affects the expression of PRRC1 mRNA] (PMID 17585979)
- PPARA affects the reaction [[Clofibrate co-treated with Acetaminophen] affects the expression of PSAP mRNA] (PMID 17585979)
- PPARA affects the reaction [[Clofibrate co-treated with Acetaminophen] affects the expression of PSEN2 mRNA] (PMID 17585979)
- PPARA affects the reaction [[Clofibrate co-treated with Acetaminophen] affects the expression of PSG19 mRNA] (PMID 17585979)
- PPARA affects the reaction [[Clofibrate co-treated with Acetaminophen] affects the expression of PSMA3 mRNA] (PMID 17585979)
- PPARA affects the reaction [[Clofibrate co-treated with Acetaminophen] affects the expression of PSMA4 mRNA] (PMID 17585979)
- PPARA affects the reaction [[Clofibrate co-treated with Acetaminophen] affects the expression of PSMB4 mRNA] (PMID 17585979)
- PPARA affects the reaction [[Clofibrate co-treated with Acetaminophen] affects the expression of PSMB5 mRNA] (PMID 17585979)
- PPARA affects the reaction [[Clofibrate co-treated with Acetaminophen] affects the expression of PSMB7 mRNA] (PMID 17585979)
- PPARA affects the reaction [[Clofibrate co-treated with Acetaminophen] affects the expression of PSMC3 mRNA] (PMID 17585979)
- PPARA affects the reaction [[Clofibrate co-treated with Acetaminophen] affects the expression of PSMD4 mRNA] (PMID 17585979)
- PPARA affects the reaction [[Clofibrate co-treated with Acetaminophen] affects the expression of PTOV1 mRNA] (PMID 17585979)
- PPARA affects the reaction [[Clofibrate co-treated with Acetaminophen] affects the expression of PTPRC mRNA] (PMID 17585979)
- PPARA affects the reaction [[Clofibrate co-treated with Acetaminophen] affects the expression of PTPRD mRNA] (PMID 17585979)
- PPARA affects the reaction [[Clofibrate co-treated with Acetaminophen] affects the expression of PTPRJ mRNA] (PMID 17585979)
- PPARA affects the reaction [[Clofibrate co-treated with Acetaminophen] affects the expression of RAB11A mRNA] (PMID 17585979)
- PPARA affects the reaction [[Clofibrate co-treated with Acetaminophen] affects the expression of RAB23 mRNA] (PMID 17585979)
- PPARA affects the reaction [[Clofibrate co-treated with Acetaminophen] affects the expression of RAB24 mRNA] (PMID 17585979)
- PPARA affects the reaction [[Clofibrate co-treated with Acetaminophen] affects the expression of RAB31 mRNA] (PMID 17585979)
- PPARA affects the reaction [[Clofibrate co-treated with Acetaminophen] affects the expression of RAB3D mRNA] (PMID 17585979)
- PPARA affects the reaction [[Clofibrate co-treated with Acetaminophen] affects the expression of RAB4A mRNA] (PMID 17585979)
- PPARA affects the reaction [[Clofibrate co-treated with Acetaminophen] affects the expression of RAB7-PS1 mRNA] (PMID 17585979)
- PPARA affects the reaction [[Clofibrate co-treated with Acetaminophen] affects the expression of RABAC1 mRNA] (PMID 17585979)
- PPARA affects the reaction [[Clofibrate co-treated with Acetaminophen] affects the expression of RAD51B mRNA] (PMID 17585979)
- PPARA affects the reaction [[Clofibrate co-treated with Acetaminophen] affects the expression of RAET1E mRNA] (PMID 17585979)
- PPARA affects the reaction [[Clofibrate co-treated with Acetaminophen] affects the expression of RASA4 mRNA] (PMID 17585979)
- PPARA affects the reaction [[Clofibrate co-treated with Acetaminophen] affects the expression of RASGRF2 mRNA] (PMID 17585979)
- PPARA affects the reaction [[Clofibrate co-treated with Acetaminophen] affects the expression of RASL2-9 mRNA] (PMID 17585979)
- PPARA affects the reaction [[Clofibrate co-treated with Acetaminophen] affects the expression of RBM8A mRNA] (PMID 17585979)
- PPARA affects the reaction [[Clofibrate co-treated with Acetaminophen] affects the expression of RBP1 mRNA] (PMID 17585979)
- PPARA affects the reaction [[Clofibrate co-treated with Acetaminophen] affects the expression of RCL1 mRNA] (PMID 17585979)
- PPARA affects the reaction [[Clofibrate co-treated with Acetaminophen] affects the expression of RDH16 mRNA] (PMID 17585979)
- PPARA affects the reaction [[Clofibrate co-treated with Acetaminophen] affects the expression of RDH5 mRNA] (PMID 17585979)
- PPARA affects the reaction [[Clofibrate co-treated with Acetaminophen] affects the expression of RECQL5 mRNA] (PMID 17585979)
- PPARA affects the reaction [[Clofibrate co-treated with Acetaminophen] affects the expression of REEP6 mRNA] (PMID 17585979)
- PPARA affects the reaction [[Clofibrate co-treated with Acetaminophen] affects the expression of REG2 mRNA] (PMID 17585979)
- PPARA affects the reaction [[Clofibrate co-treated with Acetaminophen] affects the expression of RELB mRNA] (PMID 17585979)
- PPARA affects the reaction [[Clofibrate co-treated with Acetaminophen] affects the expression of REN1 mRNA] (PMID 17585979)
- PPARA affects the reaction [[Clofibrate co-treated with Acetaminophen] affects the expression of RETSAT mRNA] (PMID 17585979)
- PPARA affects the reaction [[Clofibrate co-treated with Acetaminophen] affects the expression of RGN mRNA] (PMID 17585979)
- PPARA affects the reaction [[Clofibrate co-treated with Acetaminophen] affects the expression of RGS16 mRNA] (PMID 17585979)
- PPARA affects the reaction [[Clofibrate co-treated with Acetaminophen] affects the expression of RHOA mRNA] (PMID 17585979)
- PPARA affects the reaction [[Clofibrate co-treated with Acetaminophen] affects the expression of RHOB mRNA] (PMID 17585979)
- PPARA affects the reaction [[Clofibrate co-treated with Acetaminophen] affects the expression of RHOD mRNA] (PMID 17585979)
- PPARA affects the reaction [[Clofibrate co-treated with Acetaminophen] affects the expression of RHOU mRNA] (PMID 17585979)
- PPARA affects the reaction [[Clofibrate co-treated with Acetaminophen] affects the expression of RMDN3 mRNA] (PMID 17585979)
